ModelSEED biochemistry: compounds

2-isovaleroyl-3-isodecanoyl-4-isobutanoyl-glucose (cpd48147): formula C25H44O9, charge 0, mass 488.617; SMILES CCC(C)C(=O)O[C@H]1C(O)O[C@H](CO)[C@@H](OC(=O)C(C)C)[C@@H]1OC(=O)CCCCCCC(C)C; InChIKey UCMUJVLLMOVWPV-VSLCRTCVSA-N; MetaCyc CPD-22800
2,3,4-tri-(3-methyl)pentanoyl-6'-O-acetyl-sucrose (cpd48150): formula C32H54O15, charge 0, mass 678.77; SMILES CCC(C)CC(=O)O[C@@H]1[C@@H](OC(=O)CC(C)CC)[C@@H](O[C@]2(CO)O[C@H](COC(C)=O)[C@@H](O)[C@@H]2O)O[C@H](CO)[C@H]1OC(=O)CC(C)CC; InChIKey IYLBMPNFDHKUJI-MPGSVAJHSA-N; MetaCyc CPD-22859
2,3,4-triisovaleroyl-glucose (cpd48151): formula C21H36O9, charge 0, mass 432.51; SMILES CC(C)CC(=O)OC1[C@@H](OC(=O)CC(C)C)[C@@H](O)O[C@H](CO)[C@H]1OC(=O)CC(C)C; InChIKey MRQWAVZRLVBZND-CNHQUVGPSA-N; MetaCyc CPD-22797
(8Z,11Z,14Z,17Z,20Z)-hexacosapentaenoyl-CoA (cpd48152): formula C47H72N7O17P3S, charge -4, mass 1132.104; SMILES CCCCC/C=C\C/C=C\C/C=C\C/C=C\C/C=C\CCCCCCC(=O)SCCNC(=O)CCNC(=O)[C@H](O)C(C)(C)COP(=O)([O-])OP(=O)([O-])OC[C@H]1O[C@@H](n2cnc3c(N)ncnc32)[C@H](O)[C@@H]1OP(=O)([O-])[O-]; InChIKey TYFVXOCUXRMKNU-UJPMCPLMSA-J; synonyms (8Z,11Z,14Z,17Z,20Z)-hexacosa-8,11,14,17,20-pentaenoyl-CoA; MetaCyc CPD-22049
2,4-di-(2-methyl)butanoyl-3-(3-methyl)pentanoyl-sucrose (cpd48153): formula C28H48O14, charge 0, mass 608.679; SMILES CCC(C)CC(=O)O[C@@H]1[C@@H](OC(=O)C(C)CC)[C@@H](O[C@]2(CO)O[C@H](CO)[C@@H](O)[C@@H]2O)O[C@H](CO)[C@H]1OC(=O)C(C)CC; InChIKey NBEYLRYKRAGVKN-PGTAYRBHSA-N; MetaCyc CPD-22855
2,3,4-triisovaleroyl-sucrose (cpd48154): formula C27H46O14, charge 0, mass 594.652; SMILES CC(C)CC(=O)OC1[C@@H](OC(=O)CC(C)C)[C@@H](O[C@]2(CO)O[C@H](CO)[C@@H](O)[C@@H]2O)O[C@H](CO)[C@H]1OC(=O)CC(C)C; InChIKey XBSYAKWIZDIKHJ-PDMWCBMLSA-N; MetaCyc CPD-22782
1-naphthylhydrazine (cpd48155): formula C10H10N2, charge 0, mass 158.202; SMILES NNc1cccc2ccccc12; InChIKey XBCIOBSQHJYVBQ-UHFFFAOYSA-N; synonyms 1-(1-naphthyl)hydrazine; MetaCyc CPD-22154
2-(2-methyl)butanoyl-4-(3-methyl)pentanoyl-sucrose (cpd48156): formula C23H40O13, charge 0, mass 524.561; SMILES CCC(C)CC(=O)O[C@H]1[C@H](O)[C@@H](OC(=O)C(C)CC)[C@@H](O[C@]2(CO)O[C@H](CO)[C@@H](O)[C@@H]2O)O[C@@H]1CO; InChIKey XJPINFFYKDHISM-RKDMRZTDSA-N; MetaCyc CPD-22846
2-(2-methyl)butanoyl-3,4-di-(3-methyl)pentanoyl-1'-O,3'-O,6'-O-triacetyl-sucrose (cpd48157): formula C35H56O17, charge 0, mass 748.817; SMILES CCC(C)CC(=O)O[C@@H]1[C@@H](OC(=O)C(C)CC)[C@@H](O[C@]2(COC(C)=O)O[C@H](COC(C)=O)[C@@H](O)[C@@H]2OC(C)=O)O[C@H](CO)[C@H]1OC(=O)CC(C)CC; InChIKey FNKAPNGHDKGJKO-BYZBYRIISA-N; MetaCyc CPD-22866
1,2,3-tri-O-isobutyryl-beta-D-glucose (cpd48159): formula C18H30O9, charge 0, mass 390.43; SMILES CC(C)C(=O)O[C@@H]1O[C@H](CO)[C@@H](O)[C@H](OC(=O)C(C)C)[C@H]1OC(=O)C(C)C; InChIKey WTOPUKSRRUCVBB-VKNNWULWSA-N; synonyms 1,2,3-tri-O-isobutyryl-beta-D-glucoside; MetaCyc CPD-22815
2-(3-methyl)pentanoyl-sucrose (cpd48160): formula C18H32O12, charge 0, mass 440.444; SMILES CCC(C)CC(=O)O[C@H]1[C@@H](O[C@]2(CO)O[C@H](CO)[C@@H](O)[C@@H]2O)O[C@H](CO)[C@@H](O)[C@@H]1O; InChIKey ZKAZFHUBWCBIOV-VSUZDPKGSA-N; MetaCyc CPD-22811
2-(2-methyl)butanoyl-3,4-di-(3-methyl)pentanoyl-1'-O-(2-methyl)butanoyl-sucrose (cpd48161): formula C34H58O15, charge 0, mass 706.823; SMILES CCC(C)CC(=O)O[C@@H]1[C@@H](OC(=O)C(C)CC)[C@@H](O[C@]2(COC(=O)C(C)CC)O[C@H](CO)[C@@H](O)[C@@H]2O)O[C@H](CO)[C@H]1OC(=O)CC(C)CC; InChIKey SYTJNCQFKALUSR-FJNLHFDOSA-N; MetaCyc CPD-22863
1-O-isobutyryl-beta-D-glucose (cpd48162): formula C10H18O7, charge 0, mass 250.248; SMILES CC(C)C(=O)O[C@@H]1O[C@H](CO)[C@@H](O)[C@H](O)[C@H]1O; InChIKey MSYJLYKQOMTGAU-GBMPTNJUSA-N; MetaCyc CPD-22808
8(S)-HETrE (cpd48163): formula C20H33O3, charge -1, mass 321.479; SMILES CCCCC/C=C\C/C=C\C=C\[C@@H](O)CCCCCCC(=O)[O-]; InChIKey SKIQVURLERJJCK-RDCCVJQZSA-M; synonyms (8S,9E,11Z,14Z)-8-hydroxyicosa-9,11,14-trienoate; MetaCyc CPD-24641
2,4-di-(2-methyl)butanoyl-3-(3-methyl)pentanoyl-6'-O-acetyl-sucrose (cpd48164): formula C30H50O15, charge 0, mass 650.716; SMILES CCC(C)CC(=O)O[C@@H]1[C@@H](OC(=O)C(C)CC)[C@@H](O[C@]2(CO)O[C@H](COC(C)=O)[C@@H](O)[C@@H]2O)O[C@H](CO)[C@H]1OC(=O)C(C)CC; InChIKey SRPCZDONDBEWQB-IKQCCYNKSA-N; MetaCyc CPD-22860
15(S)-HETrE (cpd48165): formula C20H33O3, charge -1, mass 321.479; SMILES CCCCC[C@H](O)/C=C/C=C\C/C=C\CCCCCCC(=O)[O-]; InChIKey IUKXMNDGTWTNTP-OAHXIXLCSA-M; synonyms (8Z,11Z,13E,15S)-15-hydroxyicosa-8,11,13-trienoate; (8Z,11Z,13E,15S)-15-hydroxyicosatrienoate; 15-hydroxy-(8Z,11Z,13E)-eicosatrienoate; 15-hydroxy-cis,cis,trans-8,11,13-eicosatrienoate; 15-hydroxyeicosatrienoate; 15S-Hydroxy-8Z,11Z,13E-eicosatrienoiate; MetaCyc CPD-24644; reaction: H2O + 15(S)-HETrE => 2 GSH + (15S)-hydroperoxy-(8Z,11Z,13E)-eicosatrienoate (rxn60093)
2,3-di-isovaleroyl-4-isobutanoyl-glucose (cpd48166): formula C20H34O9, charge 0, mass 418.483; SMILES CC(C)CC(=O)OC1[C@@H](OC(=O)CC(C)C)[C@@H](O)O[C@H](CO)[C@H]1OC(=O)C(C)C; InChIKey ISYPDEFEILHARP-RTYWCGIJSA-N; MetaCyc CPD-22798
5(S)-HETrE (cpd48167): formula C20H33O3, charge -1, mass 321.479; SMILES CCCCCCCC/C=C\C/C=C\C=C\[C@@H](O)CCCC(=O)[O-]; InChIKey LSADDRSUZRRBAN-FDSUASFTSA-M; synonyms (5S,6E,8Z,11Z)-5-hydroxyeicosatrienoate; (5S,6E,8Z,11Z)-5-hydroxyicosa-6,8,11-trienoate; (5S,6E,8Z,11Z)-5-hydroxyicosatrienoate; 5S-hydroxy-6E,8Z,11Z-eicosatrienoate; MetaCyc CPD-24642
12(S)-HETrE (cpd48168): formula C20H33O3, charge -1, mass 321.479; SMILES CCCCC/C=C\C[C@H](O)/C=C/C=C\CCCCCCC(=O)[O-]; InChIKey YYIXZLMPKIFFGQ-ONNNWOQGSA-M; synonyms (12S)-hydroxy-(8Z,10E,14Z)-eicosatrienoate; (12S)-hydroxy-(8Z,10E,14Z)-icosatrienoate; (8Z,10E,12S,14Z)-12-hydroxyicosa-8,10,14-trienoate; MetaCyc CPD-24643
10-hydroxy-9-(hydroxymethyl)-4,5,9,13,20,20-hexamethyl-24-oxahexacyclo[17.3.2.01,18.04,17.05,14.08,13]tetracosan-23-one (cpd48169): formula C30H48O4, charge 0, mass 472.707; SMILES CC1(C)CCC23CCC4(C)C(CCC5C6(C)CCC(O)C(C)(CO)C6CCC54C)C2C1OC3=O; InChIKey LOUWRHRHUWZUSQ-UHFFFAOYSA-N; synonyms richard C; MetaCyc CPD-21844
2-(2-methyl)butanoyl-3,4-di-(3-methyl)pentanoyl-sucrose (cpd48170): formula C29H50O14, charge 0, mass 622.706; SMILES CCC(C)CC(=O)O[C@@H]1[C@@H](OC(=O)C(C)CC)[C@@H](O[C@]2(CO)O[C@H](CO)[C@@H](O)[C@@H]2O)O[C@H](CO)[C@H]1OC(=O)CC(C)CC; InChIKey KESNHHDGENFXHU-JTUYDBHFSA-N; MetaCyc CPD-22856
2,3-di-isovaleroyl-4-isobutanoyl-sucrose (cpd48171): formula C26H44O14, charge 0, mass 580.625; SMILES CC(C)CC(=O)OC1[C@@H](OC(=O)CC(C)C)[C@@H](O[C@]2(CO)O[C@H](CO)[C@@H](O)[C@@H]2O)O[C@H](CO)[C@H]1OC(=O)C(C)C; InChIKey UYFHZKLCYFWEHB-BTMDIGMTSA-N; MetaCyc CPD-22783
4-(2-methyl)butanoyl-2,3-di-(3-methyl)pentanoyl-sucrose (cpd48172): formula C29H50O14, charge 0, mass 622.706; SMILES CCC(C)CC(=O)O[C@@H]1[C@@H](OC(=O)CC(C)CC)[C@@H](O[C@]2(CO)O[C@H](CO)[C@@H](O)[C@@H]2O)O[C@H](CO)[C@H]1OC(=O)C(C)CC; InChIKey QXYKHDWYDBXLSE-JTUYDBHFSA-N; MetaCyc CPD-22853
9-oxo-ETE (cpd48173): formula C20H29O3, charge -1, mass 317.447; SMILES CCCCC/C=C\C/C=C\CC(=O)/C=C/C=C\CCCC(=O)[O-]; InChIKey STWROVCBKOAVDG-OIZRIKEUSA-M; synonyms (5Z,7E,11Z,14Z)-9-oxoeicosatetraenoate; (5Z,7E,11Z,14Z)-9-oxoicosa-5,7,11,14-tetraenoate; 9-KETE; 9-keto-(5Z,7E,11Z,14Z)-icosatetraenoate; 9-keto-ETE; 9-oxo-(5Z,7E,11Z,14Z)-eicosatetraenoate; MetaCyc CPD-24628
(S)-isococlaurine (cpd48174): formula C17H20NO3, charge 1, mass 286.35; SMILES COc1cc2c(cc1O)CC[NH2+][C@H]2Cc1ccc(O)cc1; InChIKey HDQFMSLXNCGZDJ-HNNXBMFYSA-O; MetaCyc CPD-21767; reaction: S-Adenosyl-L-methionine + Norcoclaurine <=> S-Adenosyl-homocysteine + H+ + (S)-isococlaurine (rxn57152)
1',2-di-(2-methyl)butanoyl-3,4-di-(3-methyl)pentanoyl-6-O,6'-O-diacetyl-sucrose (cpd48175): formula C38H62O17, charge 0, mass 790.898; SMILES CCC(C)CC(=O)O[C@@H]1[C@@H](OC(=O)C(C)CC)[C@@H](O[C@]2(COC(=O)C(C)CC)O[C@H](COC(C)=O)[C@@H](O)[C@@H]2O)O[C@H](COC(C)=O)[C@H]1OC(=O)CC(C)CC; InChIKey HZXGKEAHDUWOHK-CCHLHAOVSA-N; MetaCyc CPD-22867
(4S)-4-aminopentanoate (cpd48176): formula C5H11NO2, charge 0, mass 117.147; SMILES C[C@H]([NH3+])CCC(=O)[O-]; InChIKey ABSTXSZPGHDTAF-BYPYZUCNSA-N; MetaCyc CPD-25455; reaction: H2O + NAD + (4S)-4-aminopentanoate <=> NADH + NH3 + H+ + 3-acetylpropionic acid (rxn60057)
2-(3-methyl)pentanoyl-4-(2-methyl)butanoyl-sucrose (cpd48177): formula C23H40O13, charge 0, mass 524.561; SMILES CCC(C)CC(=O)O[C@H]1[C@@H](O[C@]2(CO)O[C@H](CO)[C@@H](O)[C@@H]2O)O[C@H](CO)[C@@H](OC(=O)C(C)CC)[C@@H]1O; InChIKey CAUACLSFDQWKFG-RKDMRZTDSA-N; MetaCyc CPD-22844
1-O-octanoyl-D-glucopyranoside (cpd48178): formula C14H26O7, charge 0, mass 306.355; SMILES CCCCCCCC(=O)O[C@@H]1O[C@H](CO)[C@@H](O)[C@H](O)[C@H]1O; InChIKey MHQWMCFSLKPQTC-LPUQOGTASA-N; MetaCyc CPD-22813
2-(2-methyl)butanoyl-3,4-di-(3-methyl)pentanoyl-3',6'-diacetyl-sucrose (cpd48179): formula C33H54O16, charge 0, mass 706.78; SMILES CCC(C)CC(=O)O[C@@H]1[C@@H](OC(=O)C(C)CC)[C@@H](O[C@]2(CO)O[C@H](COC(C)=O)[C@@H](O)[C@@H]2OC(C)=O)O[C@H](CO)[C@H]1OC(=O)CC(C)CC; InChIKey HNPMXKNSVULIOB-KUQBJEAISA-N; MetaCyc CPD-22864
feruloyl amide (cpd48180): MetaCyc CPD0-2690
1,2-di-O-isobutyryl-beta-D-glucose (cpd48181): formula C14H24O8, charge 0, mass 320.339; SMILES CC(C)C(=O)O[C@@H]1O[C@H](CO)[C@@H](O)[C@H](O)[C@H]1OC(=O)C(C)C; InChIKey WCNJLLKSRFXKMU-QEGBUVANSA-N; MetaCyc CPD-22809
prostaglandin E2 ethanolamide (cpd48182): formula C22H37NO5, charge 0, mass 395.538; SMILES CCCCC[C@H](O)/C=C/[C@H]1[C@H](O)CC(=O)[C@@H]1C/C=C\CCCC(=O)NCCO; InChIKey GKKWUSPPIQURFM-IGDGGSTLSA-N; synonyms dinoprostone ethanolamide; prostamide E2; MetaCyc CPD-25819
2,4-di-isovaleroyl-3-lauroyl-glucose (cpd48183): formula C28H50O9, charge 0, mass 530.698; SMILES CCCCCCCCCCCC(=O)OC1[C@@H](OC(=O)CC(C)C)[C@@H](O)O[C@H](CO)[C@H]1OC(=O)CC(C)C; InChIKey PZJHPDFVLJZQLD-QINQYRDUSA-N; MetaCyc CPD-22799
11-trans leukotriene E4 (cpd48184): formula C23H36NO5S, charge -1, mass 438.601; SMILES CCCCC/C=C\C/C=C/C=C/C=C/[C@@H](SC[C@H]([NH3+])C(=O)[O-])[C@@H](O)CCCC(=O)[O-]; InChIKey OTZRAYGBFWZKMX-DVFCZEDWSA-M; synonyms (5S,6R,7E,9E,11E,14Z)-6-{[(2R)-2-amino-2-carboxyethyl]sulfanyl}-5-hydroxyicosa-7,9,11,14-tetraenoate; 11-trans-LTE4; 11t-LTE4; 5S-hydroxy-6R-(S-cysteinyl)-7E,9E,11E,14Z-eicosatetraenoate; MetaCyc CPD-24705; reaction: LTE4 <=> 11-trans leukotriene E4 (rxn57757)
hydropyrenol (cpd48185): formula C20H34O, charge 0, mass 290.488; SMILES C[C@@H]1CCC2[C@@H]3C1CC[C@]1(C)CCC[C@](C)(C[C@]2(C)O)C31; InChIKey QMUQTWJCAUSPCE-HJNUCYHWSA-N; synonyms (1R,3aR,3a1S,5aR,5a1R,8aS,10aS)-1,4,5a,8a-tetramethylhexadecahydropyren-4-ol; MetaCyc CPD-21659; reaction: H2O + Geranylgeranyl diphosphate <=> PPi + hydropyrenol (rxn58392)
2-(2-methyl)butanoyl-3,4-di-(3-methyl)pentanoyl-6'-O-acetyl-sucrose (cpd48186): formula C31H52O15, charge 0, mass 664.743; SMILES CCC(C)CC(=O)O[C@@H]1[C@@H](OC(=O)C(C)CC)[C@@H](O[C@]2(CO)O[C@H](COC(C)=O)[C@@H](O)[C@@H]2O)O[C@H](CO)[C@H]1OC(=O)CC(C)CC; InChIKey YSLMSGSBQAJEJI-QRRKJAOQSA-N; MetaCyc CPD-22861
(3S,4S)-4-amino-3-hydroxyhexadecanoate (cpd48187): formula C16H33NO3, charge 0, mass 287.442; SMILES CCCCCCCCCCCC[C@H]([NH3+])[C@@H](O)CC(=O)[O-]; InChIKey XWKYBYBOBIGPCY-GJZGRUSLSA-N; MetaCyc CPD-25986
11-trans-leukotriene D4 (cpd48188): formula C25H39N2O6S, charge -1, mass 495.653; SMILES CCCCC/C=C\C/C=C/C=C/C=C/[C@@H](SC[C@H]([NH3+])C(=O)NCC(=O)[O-])[C@@H](O)CCCC(=O)[O-]; InChIKey YEESKJGWJFYOOK-KJGJJCHRSA-M; synonyms 11-trans-LTD4; 5S-hydroxy-6R-(S-cysteinylglycinyl)-7E,9E,11E14Z-icosatetraenoate; MetaCyc CPD-24713; reaction: LTD4 <=> 11-trans-leukotriene D4 (rxn60412)
12-epi-leukotriene B4 (cpd48189): formula C20H31O4, charge -1, mass 335.462; SMILES CCCCC/C=C\C[C@H](O)/C=C/C=C/C=C\[C@@H](O)CCCC(=O)[O-]; InChIKey VNYSSYRCGWBHLG-CBBLYLIKSA-M; synonyms (5S,6Z,8E,10E,12S,14Z)-5,12-dihydroxyicosa-6,8,10,14-tetraenoate; 12(S)-Leukotriene B4; 12-epi-LTB4; 12S-LTB4; 5S,12S-dihydroxy-6Z,8E,10E,14Z-eicosatetraenoate; MetaCyc CPD-24630
ginsenoside Rh3 (cpd48190): formula C36H60O7, charge 0, mass 604.866; SMILES CC(C)=CC/C=C(/C)[C@H]1CC[C@]2(C)[C@@H]1[C@H](O)C[C@@H]1[C@@]3(C)CC[C@H](O[C@@H]4O[C@H](CO)[C@@H](O)[C@H](O)[C@H]4O)C(C)(C)[C@@H]3CC[C@]12C; InChIKey PHLXREOMFNVWOH-YAGNRYSRSA-N; MetaCyc CPD-23408